RPAP3 (Homo sapiens): relations recorded in Comparative Toxicogenomics Database
Gene-to-gene relations here were derived automatically, often by joining two papers through a shared chemical. They need not mean that one gene acts on the other.

RPAP3 has its expression controlled by NOG [PMID 27188386].
RPAP3 has its state changed by OGA.
RPAP3 is affected by 2-methylcholine [PMID 21179406]; 4,4'-sulfonyldiphenol [PMID 31601247]; FR900359 [PMID 37730182]; aflatoxin M1 [PMID 30928695]; antimycin A [PMID 33512557]; azoxystrobin [PMID 33512557]; benzo[a]pyrene diol epoxide I [PMID 20018196]; bisphenol A [PMID 31601247, 37567409]; bortezomib [PMID 20977926]; caffeine [PMID 35688186]; cyclosporin A [PMID 20106945]; dicrotophos [PMID 28302478]; dorsomorphin [PMID 27188386]; enzyme inhibitor [PMID 23301498]; ivermectin [PMID 32959892]; methyl methanesulfonate [PMID 23649840]; nickel atom [PMID 23195993]; picoxystrobin [PMID 33512557]; rotenone [PMID 33512557]; sodium arsenite [PMID 30528433]; temozolomide [PMID 31758290]; trichostatin A [PMID 24935251, 26272509, 27188386, 28542535]; valproic acid [PMID 23179753, 27188386, 29154799].